carbinoxamine
Homo sapiens, Comparative Toxicogenomics Database, MeSH C004649

Carbinoxamine results in decreased activity of protein:
- KCNH2 (PMID 28551711)

Interactions in context:
- carbinoxamine inhibits the reaction [SLC22A2 protein results in increased uptake of 4-(4-dimethylaminostyryl)-1-methylpyridinium] (PMID 21599003)
